Subunit: SPEN
Organism: Homo sapiens

Complexes listed under this subunit:
HT_SC_Cluster373: NRDC, IDE, SPEN [Compleat]
Spen-Hivep1 complex: HIVEP1, HIVEP2, HIVEP3, SPEN [Compleat; PMID 15778499]